# yagML

Organism: Escherichia coli K-12 MG1655
Source: RegulonDB 14.5
Location: 293220-294799, reverse strand
Promoter sequences: the transcription start is the capital letter

Genes in order:
1. yagM (b0279): CP4-6 prophage; protein YagM
2. yagL (b0278): CP4-6 prophage; resolvase-like catalytic domain-containing protein YagL

Transcription units:
- yagM, yagL. Weak evidence, PMID 21398637.
